Organism: Arabidopsis thaliana
Source: AraCyc 15.0

Reaction steps:
1. 2 (2E,6E)-farnesyl diphosphate + NAD(P)H + H+ => squalene + 2 diphosphate + NAD(P)+ (EC 2.5.1.21)
   enzyme: squalene synthase, encoded by SQS2 (AT4G34650.1), SQS1 (AT4G34640.1); evidence: computational
2. squalene + oxygen + a reduced [NADPH-hemoprotein reductase] => (3S)-2,3-epoxy-2,3-dihydrosqualene + H2O + an oxidized [NADPH-hemoprotein reductase] (EC 1.14.14.17)
   enzyme: squalene monooxygenase, encoded by SQE1 (AT1G58440.1); evidence: experimental, PMID 17426032
   enzyme: squalene epoxidase, encoded by SQE1 (AT1G58440.1), SQE2 (AT2G22830.1), SQE3 (AT4G37760.1); evidence: experimental, PMID 17426032
   enzyme: squalene monooxygenase, encoded by AT5G24160.1, AT5G24140.1, AT5G24155.1; evidence: computational
   enzyme: squalene monooxygenase, encoded by AT5G24150.1; evidence: computational, PMID 10350086

Genes (9): SQS2, SQS1, XF1, SQE2, SQE6, SQP1, SQP2, SQE3, AT5G24155

The pathway described above is: epoxysqualene biosynthesis

Identifier: PWY-5670
Pathway class: Triterpenoid Biosynthesis; Fatty Acid and Lipid Biosynthesis
Part of: plant sterol biosynthesis; plant sterol biosynthesis II
Linked pathways: (2E,6E)-farnesyl diphosphate -> trans, trans-farnesyl diphosphate biosynthesis; campesterol -> brassinosteroid biosynthesis II -> brassinosteroid biosynthesis I
Evidence: experimental
References: PMID 15200015, 4332649, 7892265, 9363754

Summary:
squalene is a naturally occurring polyprenyl compound primarily known for its key role as an intermediate in sterol biosynthesis. The name originates from the scientific name for the shark (Squalus spp.), since shark liver oil is considered the richest source of squalene. However, squalene is abundant in many plant oils, including olive oil, palm oil, wheat-germ oil, amaranth oil, and rice bran oil.

Squalene is structurally similar to all-trans-β-carotene, and is produced in two steps from two molecules of (2E,6E)-farnesyl diphosphate which are joined and reduced by the enzyme farnesyl-diphosphate farnesyltransferase. After its biosynthesis, squalene can be transported to other areas of the body for incorporation into tissues (in humans, about 60 percent of dietary squalene is absorbed and transported in serum to be distributed ubiquitously in different tissues, with the greatest concentration in the skin [PMID 9988781]) or it can be further metabolized by the enzyme squalene monooxygenase, generating (3S)-2,3-epoxy-2,3-dihydrosqualene.

The fate of (3S)-2,3-epoxy-2,3-dihydrosqualene is different in different organisms. In animals and fungi it is substrate for lanosterol synthase, an enzyme that generates lanosterol, a main gateway for the synthesis of all other sterols in these organisms, including cholesterol (see cholesterol biosynthesis I). In plants (3S)-2,3-epoxy-2,3-dihydrosqualene is processed by cycloartenol synthase, which generates cycloartenol. This compound is then converted to many different sterol compounds (see plant sterol biosynthesis).

Sterol biosynthesis by prokaryotic organisms is very rare. However, steroid precursors including lanosterol and cycloartenol were isolated from several prokaryotes, including Stigmatella aurantiaca [PMID 12519197], Nannocystis exedens, Gemmata obscuriglobus [PMID 14660793] and Methylosphaera hansonii [PMID 10802170]. In addtions, genes encoding the enzymes sqalene epoxidase and lanosterol synthase have been cloned from Methylococcus capsulatus [PMID 17928701].
